MNXR167644: reaction in the MetaNetX namespace

Reaction: (17Z,20Z,23Z,26Z,29Z)-dotriacontapentaenoyl-CoA (MNXM145948) + NADP(+) (MNXM5) = (2E,17Z,20Z,23Z,26Z,29Z)-dotriacontahexaenoyl-CoA (MNXM145978) + H(+) (MNXM1) + NADPH (MNXM738702)
Mass and charge balanced.
Compounds:
- (17Z,20Z,23Z,26Z,29Z)-dotriacontapentaenoyl-CoA (MNXM145948; chebi:74259), C53H84N7O17P3S, charge -4, SMILES CC/C=C\C/C=C\C/C=C\C/C=C\C/C=C\CCCCCCCCCCCCCCCC(=O)SCCNC(=O)CCNC(=O)[C@H](O)C(C)(C)COP(=O)([O-])OP(=O)([O-])OC[C@H]1O[C@@H](N2C=NC3=C2N=CN=C3N)[C@H](O)[C@@H]1OP(=O)([O-])[O-]
- NADP(+) (MNXM5; chebi:58349), C21H25N7O17P3, charge -3, SMILES NC(=O)C1=CC=C[N+]([C@@H]2O[C@H](COP(=O)([O-])OP(=O)([O-])OC[C@H]3O[C@@H](N4C=NC5=C4N=CN=C5N)[C@H](OP(=O)([O-])[O-])[C@@H]3O)[C@@H](O)[C@H]2O)=C1
- (2E,17Z,20Z,23Z,26Z,29Z)-dotriacontahexaenoyl-CoA (MNXM145978; chebi:76474), C53H82N7O17P3S, charge -4, SMILES CC/C=C\C/C=C\C/C=C\C/C=C\C/C=C\CCCCCCCCCCCCC/C=C/C(=O)SCCNC(=O)CCNC(=O)[C@H](O)C(C)(C)COP(=O)([O-])OP(=O)([O-])OC[C@H]1O[C@@H](N2C=NC3=C2N=CN=C3N)[C@H](O)[C@@H]1OP(=O)([O-])[O-]
- H(+) (MNXM1; mnx:PROTON), H, charge 1, SMILES [H+]
- NADPH (MNXM738702; chebi:57783), C21H26N7O17P3, charge -4, SMILES NC(=O)C1=CN([C@@H]2O[C@H](COP(=O)([O-])OP(=O)([O-])OC[C@H]3O[C@@H](N4C=NC5=C4N=CN=C5N)[C@H](OP(=O)([O-])[O-])[C@@H]3O)[C@@H](O)[C@H]2O)C=CC1

The same reaction in each source database:
- Rhea 39527: (2E,17Z,20Z,23Z,26Z,29Z)-dotriacontahexaenoyl-CoA + NADPH + H(+) = (17Z,20Z,23Z,26Z,29Z)-dotriacontapentaenoyl-CoA + NADP(+)
